Advances in basic research that could lead to the generation of novel therapeutics
Translating current basic research into future therapies for neurofibromatosis type 1. Jean-Philippe Brosseau, et al. Br J Cancer. 2020 Jul 21;123(2):178-186. PMC7374719, F3

Overview of the potential future therapies for the most common types of tumour associated with NF1, including targeting the Hippo pathway, JAK/STAT signalling pathway and oestrogen signalling as well as components of the NF1+/− tumour microenvironment (fibroblasts, nerve cells, macrophages and other immune cells).

Candidate Homo sapiens genes, from OCR of the figure and alias matching: NF1, STAT3, MST1, LAT2, TYK2, ERBB2, NRG1
Candidate Mus musculus genes, from OCR of the figure and alias matching: Nf1, Stat3, Mst1, Lat2, Tyk2, Erbb2, Nrg1
